Text mining of the figure suggests these Homo sapiens genes: NLRP3, TLR4, IGF1, ARG1, CCL2

Caption: Macrophage polarization in injured skeletal muscle. Following skeletal muscle injury, damage-associated molecular patterns (DAMPs) and pathogen-associated molecular patterns (PAMPs) released by necrotic myofibers induce M1 macrophage polarization, accompanied by activation of STAT1, NF-κB, and MAPK signaling pathways that mediate post-injury inflammatory responses. M1-like macrophages secrete CCL2 to recruit circulating monocytes into the injured site, which further differentiate into M1-like macrophages under local stimulatory factors. As the injury transitions to the repair phase, M1-like macrophages polarize into M2-like macrophages under the regulation of IL-4, IL-10, and TGF-β. M2-like macrophages secrete IGF-1 to promote myocyte proliferation and differentiation, VEGF to facilitate neovascularization, and IL-4/IL-10 to accelerate inflammation resolution
Paper: Metrnl and macrophage polarization: role in skeletal muscle homeostasis and therapeutic potential. Bo Huang, et al. Front Immunol. 2026 Jun 18;17(NA). PMC13322843, F2
Pathway figure: Macrophage polarization in injured skeletal muscle
